ZDB-PUB-180706-5 rbpms2 in ovary fate
GO-CAM causal activity model. Organism: Danio rerio.

Activities:
1. activity of rbpms2a [mutant phenotype: PMID 29975683]
   is causally upstream of or within female sex differentiation [mutant phenotype: PMID 29975683]

2. activity of rbpms2b [mutant phenotype: PMID 29975683]
   is causally upstream of or within female sex differentiation [mutant phenotype: PMID 29975683]
Other statements:
- female sex differentiation
- molecular_function
- rbpms2a
- rbpms2b

Gene products: rbpms2a, rbpms2b